Zinc finger protein MSN2 (MSN2, YMR037C, UniProt P33748); also called Multicopy suppressor of SNF1 protein 2

Organism: Saccharomyces cerevisiae S288C
General function: transcription, DNA-templated
Specific function: Positive transcriptional factor that acts as a component of the stress responsive system. Recognizes and binds to the stress response element (STRE) which is involved in the response to various forms of stress (heat, oxidative, osmotic, etc.). Involved in the regulation of the CTT1, DDR2, HSP12 genes. May be regulated via WHI2-PSR1 complex phosphatase activity.

Pathways:
Stress-activated signalling pathways: high osmolarity test 1 (PW002773)

Gene Ontology:
Function: metal ion binding; positive regulation of transcription from RNA polymerase II promoter in response to alkaline pH; cytosol; positive regulation of transcription from RNA polymerase II promoter in response to amino acid starvation; nucleus; positive regulation of transcription from RNA polymerase II promoter in response to arsenic-containing substance; positive regulation of transcription from RNA polymerase II promoter; positive regulation of transcription from RNA polymerase II promoter in response to cold; positive regulation of transcription from RNA polymerase II promoter in response to heat stress; positive regulation of transcription from RNA polymerase II promoter in response to ethanol; positive regulation of transcription from RNA polymerase II promoter in response to freezing; transcription, DNA-templated; positive regulation of transcription from RNA polymerase II promoter in response to glucose starvation; chromatin remodeling; positive regulation of transcription from RNA polymerase II promoter in response to hydrogen peroxide; replicative cell aging; positive regulation of transcription from RNA polymerase II promoter in response to hydrostatic pressure; core promoter proximal region sequence-specific DNA binding; positive regulation of transcription from RNA polymerase II promoter in response to increased salt; RNA polymerase II transcription factor activity, sequence-specific DNA binding; positive regulation of transcription from RNA polymerase II promoter in response to nitrosative stress; transcription factor activity, RNA polymerase II core promoter proximal region sequence-specific binding; positive regulation of transcription from RNA polymerase II promoter in response to zinc ion starvation; age-dependent response to oxidative stress involved in chronological cell aging; regulation of replicative cell aging by regulation of transcription from RNA polymerase II promoter in response to caloric restriction; cellular response to blue light; cellular response to methylmercury; positive regulation of transcription from RNA polymerase II promoter in response to a hypotonic environment; positive regulation of transcription from RNA polymerase II promoter in response to acidic pH